Organism: Homo sapiens
Type: enzyme
Location: Secreted; extracellular space
General function: Involved in serine-type endopeptidase inhibitor activity
Specific function: Most important serine protease inhibitor in plasma that regulates the blood coagulation cascade. AT-III inhibits thrombin as well as factors IXa, Xa and XIa. Its inhibitory activity is greatly enhanced in the presence of heparin
Domains: Serpin (PF00079)

Pathways:
Ardeparin Action Pathway (SMP00275); Enoxaparin Action Pathway (SMP00272); Fondaparinux Action Pathway (SMP00273); Heparin Action Pathway (SMP00274)

Associated metabolites:
Heparin; Ardeparin (PMID 12397367, 11287128, 7632944); Fondaparinux sodium (PMID 12383040, 12501872, 15317404, 12383039); D-Mannose (PMID 17139284, 17016423)

Gene Ontology:
Function: serine-type endopeptidase inhibitor activity; endopeptidase inhibitor activity; peptidase inhibitor activity; enzyme inhibitor activity; enzyme regulator activity

References:
PMID 19159218, PMID 14702039, PMID 16710414, PMID 16335952, PMID 14760718, PMID 15084671, PMID 19838169, PMID 16263699, PMID 19824718, PMID 6298709, PMID 6572945, PMID 8476848, PMID 6305982, PMID 3191114, PMID 7734359, PMID 7238875, PMID 6693405, PMID 8087553, PMID 7656006, PMID 9067613, PMID 9761669, PMID 2126464, PMID 8236149, PMID 7749926, PMID 8664906, PMID 9031473, PMID 6582486, PMID 3080419, PMID 3805013, PMID 3179438, PMID 3162733, PMID 2781509, PMID 2365065, PMID 1977621, PMID 2229057, PMID 2013320, PMID 1906811, PMID 1555650, PMID 1547341, PMID 8443391, PMID 8486379, PMID 7981186, PMID 7959685, PMID 8274732, PMID 7994035, PMID 7989582, PMID 7878627, PMID 7832187, PMID 9157604, PMID 9845533, PMID 9759613, PMID 10361121, PMID 10997988, PMID 11794707, PMID 11713457, PMID 12353073, PMID 12595305, PMID 12894857, PMID 15164384, PMID 16908819

Protein: Antithrombin-III (gene SERPINC1, UniProt P01008, HMDBP01724, locus 1q23-q25.1); also called ATIII, Serpin C1